pathway: Biosynthesis of ansamycins

ModelSEED model template for archaea, version 6. Each reaction is followed by the functional roles that bring it into a model.

Kanosamine 6-phosphate <=> Aminofructose 6-phosphate (rxn04442; conditional)
ribose-5-phosphate + Aminofructose 6-phosphate <=> Sedoheptulose7-phosphate + Iminoerythrose 4-phosphate (rxn04443; conditional)
H2O + Phosphoenolpyruvate + Iminoerythrose 4-phosphate => Phosphate + AminoDAHP (rxn04444; gapfilling)
AminoDAHP => Phosphate + H+ + AminoDHQ (rxn04445; gapfilling)
AminoDHQ <=> H2O + AminoDHS (rxn04446; gapfilling)
AminoDHS <=> H2O + H+ + AHBA (rxn04448; conditional)
NAD + UDP-glucose <=> NADH + H+ + UDP-3-ketoglucose (rxn04447; gapfilling)